A KEGG ortholog group

Functional classification
* KEGG Orthology (KO) > Brite Hierarchies > Protein families: genetic information processing > Transcription factors
* Transcription factors > Eukaryotic type > Helix-turn-helix > Homeo domain CUT

This ortholog is one cut domain family member 3.
KEGG ortholog K24171
Symbol: ONECUT3

Genes in model organisms
* Homo sapiens (human): ONECUT3
* Mus musculus (house mouse): Onecut3
* Rattus norvegicus (rat): Onecut3
* Danio rerio (zebrafish): onecut3b, onecut3a

References
* Vanhorenbeeck V et al. OC-3, a novel mammalian member of the ONECUT class of transcription factors. Biochem Biophys Res Commun 292:848-54 (2002) doi:10.1006/bbrc.2002.6760
